Other reactions (part 1 of 36)

ModelSEED model template for human. Each reaction is followed by the functional roles that bring it into a model.

O2 + 2 2-Nitropropane <=> 2 Nitrite + 2 Acetone (rxn00019; gapfilling)
Benzoin <=> 2 Benzaldehyde (rxn00021; conditional)
2 Melitose <=> Sucrose + 1F-alpha-D-Galactosylraffinose (rxn00031; conditional)
2 Bilirubin-glucuronoside <=> Bilirubin + Bilirubin-bisglucuronoside (rxn00045; conditional)
2 Hydantoin-propionate <=> O2 + 2 4-Imidazolone-5-propanoate (rxn00050; gapfilling)
3 S-Adenosyl-L-methionine <=> 4 H+ + 3 5-Methylthioadenosine + Nicotianamine (rxn00055; conditional)
2 H2O + ATP <=> 2 Phosphate + AMP + 2 H+ (rxn00061; conditional)
H2O + ATP + H+ <=> NH3 + ITP (rxn00064; conditional)
NAD + 2 CoA <=> NADH + H+ + CoA-disulfide (rxn00067; conditional)
NAD + 2 GSH <=> NADH + H+ + Oxidized glutathione (rxn00070; conditional)
ATP + NADH <=> NADPH + ADP + H+ (rxn00078; conditional)
  requires: NADH kinase (EC 2.7.1.86)
NADPH + 2 Ferricytochrome <=> NADP + H+ + 2 Ferrocytochrome (rxn00079; conditional)
  requires: NADPH---hemoprotein reductase (EC 1.6.2.4)
NADPH + H2O2 + H+ <=> 2 H2O + NADP (rxn00084; conditional)
  requires: NADPH peroxidase (EC 1.11.1.2)
H2O + ADP + H+ <=> NH3 + IDP (rxn00093; conditional)
ATP + PPi <=> ADP + Triphosphate (rxn00104; gapfilling)
H2O + S-Adenosyl-L-methionine <=> H+ + 5-Methylthioadenosine + L-Homoserine (rxn00125; conditional)
S-Adenosyl-L-methionine <=> 5-Methylthioadenosine + 2-Aminobutan-4-olide (rxn00129; conditional)
H2O + P1,P2-Bis(5'-adenosyl) triphosphate <=> ADP + AMP + 2 H+ (rxn00135; gapfilling)
H2O + S-Adenosyl-homocysteine + H+ <=> NH3 + S-Inosyl-L-homocysteine (rxn00142; conditional)
H2O + H+ + 2,3-Diaminopropionate <=> 2 NH3 + Pyruvate (rxn00144; conditional)
H2O + H+ + O-Carbamoyl-L-serine <=> CO2 + 2 NH3 + Pyruvate (rxn00158; conditional)
erythro-3-Hydroxy-L-aspartate <=> NH3 + Oxaloacetate (rxn00253; conditional)
H2O + NAD + Glycine <=> NADH + NH3 + Glyoxalate + H+ (rxn00268; conditional)
H2O + NAD + N-(Carboxymethyl)-D-alanine <=> NADH + Pyruvate + Glycine + H+ (rxn00271; conditional)
H2O + NAD + Alanopine <=> NADH + Pyruvate + L-Alanine + H+ (rxn00280; conditional)
erythro-3-Hydroxy-L-aspartate <=> Glycine + Glyoxalate (rxn00335; conditional)
  requires: L-erythro-3-hydroxyaspartate aldolase (EC 4.1.3.14)
H2O + S-Succinylglutathione <=> Succinate + GSH + H+ (rxn00352; conditional)
H2O + L-Serine O-sulfate <=> NH3 + Pyruvate + Sulfate + H+ (rxn00382; conditional)
H2O + D-Glucose 6-sulfate <=> D-Glucose + Sulfate + H+ (rxn00384; conditional)
H2O + H+ + N-Acyl-L-aspartate <=> L-Aspartate + Carboxylic acid (rxn00390; conditional)
H2O + O2 + N6-Methyl-L-lysine <=> H2O2 + L-Lysine + Formaldehyde (rxn00434; conditional)
  requires: N6-methyl-lysine oxidase (EC 1.5.3.4)
H2O + NADP + N5-(L-1-Carboxyethyl)-L-ornithine <=> NADPH + Pyruvate + Ornithine + H+ (rxn00466; conditional)
H2O + L-Tryptophanamide <=> NH3 + L-Tryptophan (rxn00481; conditional)
NADPH + O2 + 3-Oxopropionyl-CoA <=> H2O + NADP + Malonyl-CoA (rxn00535; gapfilling)
H2O + D-Fructose 2,6-bisphosphate <=> Phosphate + D-fructose-6-phosphate (rxn00550; conditional)
H2O + Glycocyamine <=> Glycine + Urea (rxn00561; conditional)
H2O + N-Amidino-L-aspartate <=> L-Aspartate + Urea (rxn00563; conditional)
NADP + trans-1,2-Dihydrobenzene-1,2-diol <=> NADPH + H+ + Catechol (rxn00585; conditional)
  requires: trans-1,2-dihydrobenzene-1,2-diol dehydrogenase (EC 1.3.1.20)
H2O + Glycerophosphodiester <=> Alcohol + H+ + Glycerol-3-phosphate (rxn00622; conditional)
  requires: glycerophosphodiester phosphodiesterase (EC 3.1.4.46)
H2O + NAD + beta-Alanopine <=> NADH + Pyruvate + H+ + beta-Alanine (rxn00655; conditional)
H2O + 3-Guanidinopropanoate <=> Urea + beta-Alanine (rxn00662; conditional)
CoA + H+ + beta-Alanine <=> H2O + beta-Alanyl-CoA (rxn00663; gapfilling)
Phosphate + Laminariaceae <=> D-Glucose + Glucose-1-phosphate (rxn00699; conditional)
H+ + Uracil 5-carboxylate <=> CO2 + Uracil (rxn00716; conditional)
ATP + Anthranilate <=> PPi + N-Adenylylanthranilate (rxn00721; conditional)
Erythrulose 1-phosphate <=> Formaldehyde + Glycerone-phosphate (rxn00746; conditional)
H2O + Acylcholine <=> Carboxylic acid + Choline (rxn00757; conditional)
H2O + Biotin amide <=> NH3 + BIOT (rxn00794; conditional)
H2O + Oxaloacetate 4-methyl ester <=> Oxaloacetate + H+ + Methanol (rxn00845; conditional)
H2O + Methyl sulfate <=> Sulfate + H+ + Methanol (rxn00846; conditional)
H2O + NADP + L-Valine <=> NADPH + NH3 + H+ + 3-Methyl-2-oxobutanoate (rxn00901; conditional)
  requires: valine dehydrogenase (NADP+) (EC 1.4.1.8)
Acetate + H+ + Phenol <=> H2O + PACT (rxn00924; conditional)
H2O + N4-(Acetyl-beta-D-glucosaminyl)asparagine <=> N-Acetyl-D-glucosamine + L-Asparagine (rxn00936; conditional)
H2O + S-Ribosylhomocysteine <=> D-Ribose + Homocysteine (rxn00955; gapfilling)
Carboxymethyloxysuccinate <=> Fumarate + Glycolate (rxn00981; conditional)
  requires: carboxymethyloxysuccinate lyase (EC 4.2.99.12)
H2O + 2-Glyceride <=> Carboxylic acid + Glycerol (rxn00984; conditional)
ATP + Agmatine <=> ADP + H+ + N4-Phosphoagmatine (rxn01030; conditional)
Urea + Agmatine <=> H2O + 1,4-Diguanidinobutane (rxn01031; conditional)
H2O + Benzoylagmatine <=> Agmatine + Benzoate (rxn01038; conditional)
H+ + L-Valine <=> CO2 + Isobutylamine (rxn01046; conditional)
H2O + (S)-2-O-Sulfolactate <=> Sulfate + H+ + L-Lactate (rxn01055; gapfilling)
H2O + alpha-D-Glucuronoside <=> Alcohol + Glucuronate (rxn01078; conditional)
H2O + D-Glucurono-6,2-lactone <=> H+ + Glucuronate (rxn01082; conditional)
H2O + H+ + Ceramide <=> Carboxylic acid + Sphingoid (rxn01085; conditional)
H2O + Isoflurophate <=> 2 H+ + F- + Diisopropyl phosphate (rxn01118; conditional)
H2O + H+ + N-Acyl-D-glutamate <=> Carboxylic acid + D-Glutamate (rxn01155; conditional)
H2O + NADP + N-Methyl-L-alanine <=> NADPH + Pyruvate + H+ + Methanamine (rxn01158; conditional)
H2O + D-Glucose 6-sulfate <=> Sulfate + H+ + beta-D-Glucose (rxn01170; gapfilling)
H2O + NAD + Tauropine <=> NADH + Pyruvate + H+ + Taurine (rxn01232; conditional)
NAD + Butyrate <=> NADH + H+ + 2-Butenoate (rxn01237; conditional)
L-threo-3-Phenylserine <=> Glycine + Benzaldehyde (rxn01295; conditional)
  requires: phenylserine aldolase (EC 4.1.2.26)
H2O + N-Acetyl-O-acetylneuraminate <=> Acetate + H+ + Neu5Ac (rxn01321; conditional)
2 NADP + Tetrahydrobiopterin <=> 2 NADPH + 2 H+ + Biopterin (rxn01323; conditional)
NADP + D-mannitol, 1-(dihydrogenphosphate) <=> NADPH + H+ + D-mannose-6-phosphate (rxn01328; conditional)
  requires: mannose-6-phosphate 6-reductase (EC 1.1.1.224)
Acetyl-CoA + H2S <=> CoA + Thioacetate (rxn01349; conditional)
H2O + Phosphocreatine <=> Phosphate + Creatine (rxn01372; conditional)
  requires: phosphoamidase (EC 3.9.1.1)
UDP-glucose + Pyridoxol <=> UDP + H+ + 5'-O-beta-D-Glucosylpyridoxine (rxn01399; conditional)
H2O + L-Carnitinamide <=> NH3 + Carnitine (rxn01408; conditional)
H+ + D-Galacturonate <=> H2O + D-Galacturonolactone (rxn01458; gapfilling)
ATP + Xylitol <=> ADP + H+ + Xylitol 5-phosphate (rxn01540; conditional)
  requires: xylitol kinase (EC 2.7.1.122)
H2O + N-D-Ribosylpyrimidine <=> H+ + D-Ribose + Pyrimidine (rxn01563; conditional)
H2O + H+ + N-Acyl-D-aspartate <=> Carboxylic acid + D-Aspartate (rxn01569; conditional)
Quinate + Feruloyl-CoA <=> CoA + O-Feruloylquinate (rxn01572; conditional)
ATP + Streptomycin <=> PPi + 3''-Adenylylstreptomycin (rxn01594; conditional)
ATP + Streptomycin <=> ADP + H+ + Streptomycin 3''-phosphate (rxn01595; conditional)
(1-Hydroxycyclohexan-1-yl)acetyl-CoA <=> Acetyl-CoA + Cyclohexanone (rxn01599; conditional)
trans-Aconitate <=> cis-Aconitate (rxn01606; conditional)
  requires: aconitate Delta-isomerase (EC 5.3.3.7)
NAD + Mevalonic acid <=> NADH + H+ + Mevaldate (rxn01608; conditional)
  requires: mevaldate reductase (EC 1.1.1.32)
NADP + Mevalonic acid <=> NADPH + H+ + Mevaldate (rxn01609; conditional)
  requires: mevaldate reductase (NADPH) (EC 1.1.1.33)
NADP + 1,2-Propanediol <=> NADPH + H+ + L-Lactaldehyde (rxn01617; conditional)
  requires: lactaldehyde reductase (NADPH) (EC 1.1.1.55)
H2O + L-5-Carboxymethylhydantoin <=> H+ + N-Carbamoyl-L-aspartate (rxn01638; conditional)
  requires: carboxymethylhydantoinase (EC 3.5.2.4)
Phosphate + N-D-Ribosylpyrimidine <=> H+ + Pyrimidine + Ribose 1-phosphate (rxn01650; conditional)
H2O + NTP <=> Phosphate + H+ + NDP (rxn01666; conditional)
H2O + Nebularine <=> D-Ribose + Purine (rxn01683; conditional)
Phosphate + Nebularine <=> Purine + Ribose 1-phosphate (rxn01684; conditional)
  requires: purine-nucleoside phosphorylase (EC 2.4.2.1)
H2O + H+ + Urethane <=> CO2 + NH3 + Ethanol (rxn01698; conditional)
NADP + Shikimate <=> NADPH + H+ + 5-Dehydroshikimate (rxn01741; gapfilling)
NADPH + O2 + Questin <=> NADP + Demethylsulochrin (rxn01744; conditional)
H2O + D-Xylono-1,4-lactone <=> H+ + D-Xylonate (rxn01752; conditional)
ATP + Phycite <=> ADP + H+ + D-Erythritol 4-phosphate (rxn01754; conditional)
NADP + Phycite <=> NADPH + H+ + D-Erythrulose (rxn01755; gapfilling)
NTP + Gentamicin <=> PPi + 6 H+ + 2''-Nucleotidylgentamicin (rxn01756; conditional)
NAD + D-Mannonate <=> NADH + H+ + D-Mannuronate (rxn01776; conditional)
  requires: mannuronate reductase (EC 1.1.1.131)
NADP + D-Mannonate <=> NADPH + H+ + D-Mannuronate (rxn01777; conditional)
  requires: mannuronate reductase (EC 1.1.1.131)
NADP + Hexadecanal <=> NADPH + H+ + 2-trans-Hexadecenal (rxn01782; conditional)
Malonyl-CoA + D-Tryptophan <=> CoA + H+ + N2-Malonyl-D-tryptophan (rxn01798; conditional)
NADPH + H+ + Testosterone <=> NADP + Androstenediol (rxn01810; gapfilling)
NADPH + O2 + H+ + Testosterone <=> H2O + NADP + 19-Hydroxytestosterone (rxn01811; gapfilling)
H2O + Trimetaphosphate <=> H+ + Triphosphate (rxn01813; conditional)
NAD + Lactaldehyde <=> NADH + H+ + 2-Oxopropanal (rxn01835; conditional)
  requires: aldehyde reductase (EC 1.1.1.21)
NADH + O2 + H+ + Toluol <=> H2O + NAD + Phenylcarbinol (rxn01852; gapfilling)
H2O + H+ + N-CBZ-glycine <=> CO2 + Glycine + Phenylcarbinol (rxn01853; conditional)
H2O + H+ + N(alpha)-Benzyloxycarbonyl-L-leucine <=> CO2 + L-Leucine + Phenylcarbinol (rxn01854; conditional)
NAD + Cyclopentanol <=> NADH + H+ + Cyclopentanone (rxn01855; conditional)
  requires: cyclopentanol dehydrogenase (EC 1.1.1.163)
NAD + Dinoprostone <=> NADH + H+ + (5Z,13E)-11alpha-Hydroxy-9,15-dioxoprost-13-enoate (rxn01880; conditional)
  requires: 15-hydroxyprostaglandin dehydrogenase (NAD+) (EC 1.1.1.141)
H2O + 2-Deoxy-D-glucose 6-phosphate <=> Phosphate + 2-Deoxy-D-glucose (rxn01883; conditional)
H2O + N-Acylneuraminate 9-phosphate <=> Phosphate + N-Acylneuraminate (rxn01890; conditional)
NADP + Coprostan-3-one <=> NADPH + H+ + Cholestenone (rxn01900; conditional)
NADP + 5alpha-Cholestan-3-one <=> NADPH + H+ + Cholestenone (rxn01901; conditional)
Styrene oxide <=> alpha-Tolualdehyde (rxn01904; conditional)
H2O + Glycerol 1,2-cyclic phosphate <=> H+ + Glycerol-3-phosphate (rxn01916; gapfilling)
H2O + Deoxynucleoside 3'-phosphate <=> Phosphate + Deoxynucleoside (rxn01988; conditional)
NAD + Cholate <=> NADH + H+ + 3alpha,12alpha-Dihydroxy-7-oxo-5beta-cholanate (rxn02012; conditional)
  requires: 7alpha-hydroxysteroid dehydrogenase (EC 1.1.1.159)
NADP + Cholate <=> NADPH + H+ + 3alpha,7alpha-Dihydroxy-12-oxo-5beta-cholanate (rxn02013; conditional)
  requires: 12alpha-hydroxysteroid dehydrogenase (EC 1.1.1.176)
Cholate <=> H2O + 3alpha,12alpha-Dihydroxy-5beta-chol-6-enoate (rxn02016; gapfilling)
(R)-10-Hydroxystearate <=> H2O + Oleate (rxn02023; conditional)
H2O + Pterin <=> NH3 + Lumazine (rxn02024; conditional)
ATP + D-Hexose <=> ADP + H+ + D-Hexose 6-phosphate (rxn02042; conditional)
S-Adenosyl-L-methionine + Pyridine <=> S-Adenosyl-homocysteine + N-Methylpyridinium (rxn02054; conditional)
NADP + 4,5alpha-Dihydrocortisone <=> NADPH + H+ + Cortisone (rxn02069; conditional)
NAD + D-Iditol <=> NADH + H+ + D-Sorbose (rxn02073; conditional)
  requires: D-iditol 2-dehydrogenase (EC 1.1.1.15)
H2O + Phloretin <=> H+ + Phloretate + Phloroglucinol (rxn02077; conditional)
NADP + Scytalone <=> NADPH + H+ + 1,3,6,8-Naphthalenetetrol (rxn02079; conditional)
  requires: tetrahydroxynaphthalene reductase (EC 1.1.1.252)
Scytalone <=> H2O + 1,3,8-Naphthalenertriol (rxn02080; conditional)
H2O + NADP + (+)-Medicarpin <=> NADPH + H+ + Vestitone (rxn02086; gapfilling)
H2O + Valeramide <=> NH3 + Valerate (rxn02105; conditional)
H2O + NAD + 2-Propyn-1-al <=> NADH + 2 H+ + Propynoate (rxn02106; conditional)
H2O + Aspirin <=> Acetate + H+ + SALC (rxn02108; conditional)
NADH + O2 + H+ + Naphthalene <=> NAD + trans-1,2-Dihydronaphthalene-1,2-diol (rxn02124; gapfilling)
NAD + Tartronic acid <=> NADH + H+ + Oxomalonate (rxn02126; conditional)
  requires: hydroxymalonate dehydrogenase (EC 1.1.1.167)
NADP + 7,8-Dihydrobiopterin <=> NADPH + H+ + Sepiapterin (rxn02132; conditional)
  requires: sepiapterin reductase (EC 1.1.1.153)
S-Adenosyl-L-methionine + Xanthotoxol <=> S-Adenosyl-homocysteine + H+ + Methoxsalen (rxn02136; conditional)
H2O + 2 NADP + dTDPglucose <=> 2 NADPH + 3 H+ + dTDP-D-glucuronate (rxn02137; gapfilling)
dTDPglucose <=> dTDP-galactose (rxn02138; conditional)
NAD + (R)-2-Hydroxystearate <=> NADH + H+ + 2-Oxostearate (rxn02163; conditional)
  requires: (R)-2-hydroxy-fatty-acid dehydrogenase (EC 1.1.1.98)
NAD + (S)-2-Hydroxystearate <=> NADH + H+ + 2-Oxostearate (rxn02164; conditional)
  requires: (S)-2-hydroxy-fatty-acid dehydrogenase (EC 1.1.1.99)
H2O + 3'-Ribonucleotide <=> Phosphate + Ribonucleoside (rxn02195; conditional)
(2R,3S)-2,3-Dimethylmalate <=> H2O + Dimethylmaleic acid (rxn02203; gapfilling)
H2O + ATP + L-2-Aminoadipate <=> 2 Phosphate + alpha-Aminoadipoyl-C6-AMP (rxn02225; gapfilling)
Hexose + Phosphoramidate <=> NH3 + alpha-D-Hexose 1-phosphate (rxn02255; conditional)
NTP + Hexose 1-phosphate <=> PPi + NDP-hexose (rxn02256; gapfilling)
NADP + (R)-Pantolactone <=> NADPH + H+ + 2-Dehydropantolactone (rxn02259; conditional)
  requires: 2-dehydropantolactone reductase (A-specific) (EC 1.1.1.168) OR 2-dehydropantolactone reductase (B-specific) (EC 1.1.1.214)
NAD + 3beta-Hydroxy-delta5-steroid <=> NADH + H+ + 3-Oxo-delta5-steroid (rxn02272; conditional)
  requires: 3beta-hydroxy-Delta5-steroid dehydrogenase (EC 1.1.1.145)
NAD + 16alpha-Hydroxysteroid <=> NADH + H+ + 16-Oxosteroid (rxn02307; conditional)
  requires: 16alpha-hydroxysteroid dehydrogenase (EC 1.1.1.147)
NADP + 16alpha-Hydroxysteroid <=> NADPH + H+ + 16-Oxosteroid (rxn02308; conditional)
  requires: 16alpha-hydroxysteroid dehydrogenase (EC 1.1.1.147)
16alpha-Hydroxysteroid <=> 16beta-Hydroxysteroid (rxn02309; conditional)
  requires: 16-hydroxysteroid epimerase (EC 5.1.99.2)
H2O + 3',5'-Cyclic nucleotide <=> H+ + Nucleoside 5'-phosphate (rxn02334; conditional)
  requires: 3',5'-cyclic-nucleotide phosphodiesterase (EC 3.1.4.17)
NADPH + O2 + H+ + 2-Hydroxycyclohexan-1-one <=> H2O + NADP + 6-Hydroxyhexan-6-olide (rxn02349; conditional)
ATP + H+ + DPG <=> ADP + Phosphate + cDPG (rxn02362; conditional)
NADP + Vermelone <=> NADPH + H+ + 1,3,8-Naphthalenertriol (rxn02381; conditional)
  requires: tetrahydroxynaphthalene reductase (EC 1.1.1.252)
NAD + 17alpha,20alpha-Dihydroxypregn-4-en-3-one <=> NADH + H+ + 17alpha-Hydroxyprogesterone (rxn02383; gapfilling)
NADPH + O2 + H+ + N,N-Dimethylaniline <=> H2O + NADP + N,N-Dimethylaniline N-oxide (rxn02398; conditional)
Octopamine => NH3 + 4-Hydroxyphenylacetaldehyde (rxn02411; conditional)
1-(4-Hydroxyphenyl)-2-(methylamino)ethanol <=> Methanamine + 4-Hydroxyphenylacetaldehyde (rxn02412; conditional)
H2O + L-methylmalonyl-CoA <=> CoA + H+ + Methylmalonate (rxn02425; conditional)
H2O + N4-(Acetyl-beta-D-glucosaminyl)asparagine <=> L-Aspartate + H+ + N-Acetyl-beta-D-glucosaminylamine (rxn02452; conditional)
H2O + 2',3'-Cyclic nucleotide <=> H+ + Nucleoside 2'-phosphate (rxn02453; conditional)
H2O + 2',3'-Cyclic nucleotide <=> H+ + Nucleoside 3'-phosphate (rxn02454; conditional)
NAD + 3-(3,5-Diiodo-4-hydroxyphenyl)lactate <=> NADH + H+ + 3,5-Diiodo-4-hydroxyphenylpyruvate (rxn02459; conditional)
  requires: diiodophenylpyruvate reductase (EC 1.1.1.96)
H2O + 1,8-Diazacyclotetradecane-2,9-dione <=> N-(6-Aminohexanoyl)-6-aminohexanoate (rxn02468; conditional)
O2 + 1-Hydroxy-2-naphthoate <=> H+ + trans-2'-Carboxybenzalpyruvate (rxn02482; conditional)
  requires: 1-hydroxy-2-naphthoate 1,2-dioxygenase (EC 1.13.11.38)
NAD + 1-Acyl-2-oleoyl-sn-glycero-3-phosphocholine <=> NADH + H+ + 1-Acyl-2-linoleoyl-sn-glycero-3-phosphocholine (rxn02486; conditional)
NADH + O2 + H+ + 1-Acyl-2-oleoyl-sn-glycero-3-phosphocholine <=> H2O + NAD + 1-Acyl-2-[(S)-12-hydroxyoleoyl]-sn-glycero-3-phosphocholine (rxn02487; conditional)
H2O + D-Galactosyl-D-galactosyl-D-glucosyl-N-acylsphingosine <=> Galactose + LacCer (rxn02492; gapfilling)
NADP + 3alpha,7alpha,12beta-Trihydroxy-5beta-cholanate <=> NADPH + H+ + 3alpha,7alpha-Dihydroxy-12-oxo-5beta-cholanate (rxn02498; conditional)
  requires: 12beta-hydroxysteroid dehydrogenase (EC 1.1.1.238)
NAD + 5beta-Cholestane-3alpha,7alpha,12alpha,26-tetrol <=> NADH + H+ + 3alpha,7alpha,12alpha-Trihydroxy-5beta-cholestan-26-al (rxn02506; conditional)
  requires: cholestanetetraol 26-dehydrogenase (EC 1.1.1.161)
NADP + PGI2 <=> NADPH + H+ + (5Z,13E)-6,9alpha-Epoxy-11alpha-hydroxy-15-oxoprosta-5,13-dienoate (rxn02513; conditional)
  requires: 15-hydroxyprostaglandin-I dehydrogenase (NADP+) (EC 1.1.1.231)
UDP-glucose + CH3-N(O)=N-CH2OH <=> UDP + H+ + Cycasin (rxn02530; conditional)
UDP-glucose + Daphnetin <=> UDP + H+ + Daphnin (rxn02531; conditional)
  requires: o-dihydroxycoumarin 7-O-glucosyltransferase (EC 2.4.1.104)
H2O + N-Feruloylglycine <=> Glycine + Ferulate (rxn02555; conditional)
NAD + Indan-1-ol <=> NADH + H+ + Indanone (rxn02558; conditional)
  requires: indanol dehydrogenase (EC 1.1.1.112)
NADP + Indan-1-ol <=> NADPH + H+ + Indanone (rxn02559; conditional)
  requires: indanol dehydrogenase (EC 1.1.1.112)
NADP + L-Xylose <=> NADPH + H+ + L-Xylono-1,4-lactone (rxn02560; conditional)
  requires: L-xylose 1-dehydrogenase (EC 1.1.1.113)
2 H2O + Ricinine <=> NH3 + 3-Carboxy-4-methoxy-N-methyl-2-pyridone (rxn02567; conditional)
H2O + Cetraxate benzyl ester <=> H+ + Phenylcarbinol + Cetraxate (rxn02579; conditional)
H2O + N-Methylhexanamide <=> Methanamine + Hexanoate (rxn02584; conditional)
S-Adenosyl-L-methionine + Licodione <=> S-Adenosyl-homocysteine + H+ + 2'-O-Methyllicodione (rxn02587; conditional)
ATP + CoA + Phytanate <=> PPi + AMP + Phytanoyl-CoA (rxn02594; conditional)
S-Adenosyl-L-methionine + O-Demethylpuromycin <=> S-Adenosyl-homocysteine + H+ + Puromycin (rxn02595; conditional)
NADP + Coformycin <=> NADPH + H+ + 8-Oxocoformycin (rxn02606; conditional)
  requires: 8-oxocoformycin reductase (EC 1.1.1.235)
D-Fuconate <=> H2O + 2-Dehydro-3-deoxy-D-fuconate (rxn02608; conditional)
5alpha-Ergosta-7,22-diene-3beta,5-diol <=> H2O + Ergosterol (rxn02612; conditional)
Ergosterol <=> Vitamin D2 (rxn02613; gapfilling)
H2O + 2,1' dianhydride <=> Inulobiose (rxn02615; conditional)
  requires: difructose-anhydride synthase (EC 3.2.1.134)
NADPH + O2 + H+ + Albendazole <=> H2O + NADP + Albendazole S-oxide (rxn02635; conditional)
NADP + Chlordecone alcohol <=> NADPH + H+ + Kepone (rxn02637; conditional)
  requires: chlordecone reductase (EC 1.1.1.225)
(24R,28R)-Fucosterol epoxide <=> Acetaldehyde + Desmosterol (rxn02643; conditional)
  requires: fucosterol-epoxide lyase (EC 4.1.2.33)
H+ + Octadecanal <=> CO + Heptadecane (rxn02647; conditional)
  requires: octadecanal decarbonylase (EC 4.1.99.5)
H2O + NAD + (2S)-2-{[1-(R)-Carboxyethyl]amino}pentanoate <=> NADH + Pyruvate + H+ + L-Norvaline (rxn02650; conditional)
CoA + H+ + (2S,3S)-2-Hydroxytridecane-1,2,3-tricarboxylate <=> H2O + Oxaloacetate + Lauroyl-CoA (rxn02652; conditional)
O2 + 2 H+ + Rifamycin B <=> H2O2 + Rifamycin O (rxn02653; conditional)
  requires: rifamycin-B oxidase (EC 1.10.3.6)
S-Adenosyl-L-methionine + 2-Iodophenol <=> S-Adenosyl-homocysteine + H+ + 2-Iodophenol methyl ether (rxn02660; conditional)
H+ + 3-Oxododecanoate <=> CO2 + 2-Undecanone (rxn02661; conditional)
NADP + 7beta-Hydroxysteroid <=> NADPH + H+ + 7-Oxosteroid (rxn02665; conditional)
  requires: 7beta-hydroxysteroid dehydrogenase (NADP+) (EC 1.1.1.201)
ATP + D-Hamamelose <=> ADP + H+ + D-Hamamelose 2(1)-phosphate (rxn02673; conditional)
ATP + Hygromycin B <=> ADP + H+ + 7''-O-Phosphohygromycin (rxn02674; conditional)
H2O + Nonane-4,6-dione <=> H+ + Butyrate + 2-Pentanone (rxn02683; conditional)
NAD + 5,12-Dihydroxanthommatin <=> NADH + H+ + Xanthommatin (rxn02686; conditional)
H2O + H+ + Blasticidin S <=> NH3 + Deaminohydroxyblasticidin S (rxn02694; conditional)
NADPH + O2 + H+ + Indolelactate <=> H2O + NADP + 6-Hydroxyindolelactate (rxn02701; gapfilling)
ATP + Volemulose <=> ADP + H+ + Sedoheptulose 1-phosphate (rxn02703; conditional)
CoA + H+ + (3S,4S)-3-Hydroxytetradecane-1,3,4-tricarboxylate <=> H2O + 2-Oxoglutarate + Lauroyl-CoA (rxn02721; conditional)
NAD + Leukotriene B4 <=> NADH + H+ + 12-Keto-LTB4 (rxn02724; gapfilling)
NADP + Leukotriene B4 <=> NADPH + H+ + 12-Keto-LTB4 (rxn02725; gapfilling)
H2O + Leukotriene C4 <=> L-Glutamate + LTD4 (rxn02727; conditional)
NAD + 1,2-Dihydrosantonin <=> NADH + H+ + alpha-Santonin (rxn02738; conditional)
NADP + 1,2-Dihydrosantonin <=> NADPH + H+ + alpha-Santonin (rxn02739; conditional)
H2O + 1-Methyladenosine <=> D-Ribose + 1-Methyladenine (rxn02741; conditional)
NAD + 10-Hydroxydecanoate <=> NADH + H+ + 10-Oxodecanoate (rxn02742; conditional)
  requires: omega-hydroxydecanoate dehydrogenase (EC 1.1.1.66)
NADP + 3-Nitropropanoate <=> NADPH + H+ + 3-Nitroacrylate (rxn02753; conditional)
H2O + Glycyrrhizin <=> Enoxolone + 1,2-beta-D-Glucuronosyl-D-glucuronate (rxn02755; conditional)
NADP + 3-Methyloxindole <=> NADPH + H+ + 3-Methyleneoxindole (rxn02763; conditional)
NAD + 2-Butyne-1,4-diol <=> NADH + H+ + 4-Hydroxy-2-butynal (rxn02785; conditional)
  requires: 2-alkyn-1-ol dehydrogenase (EC 1.1.1.165)
Sinapoyl-CoA + Tartronic acid <=> CoA + Sinapoyltartronate (rxn02787; conditional)
H2O + 3-(ADP)-2-phosphoglycerate <=> Phosphate + 3-(ADP)-glycerate (rxn02790; conditional)
CO2 + 4-Guanidinobutanal <=> H+ + 2-Oxoarginine (rxn02817; gapfilling)
H2O + Digalactosylceramide <=> Galactose + Cerebroside (rxn02822; gapfilling)
S-Adenosyl-L-methionine + Phenylethanolamine <=> S-Adenosyl-homocysteine + H+ + N-Methylphenylethanolamine (rxn02833; conditional)
NAD + 2-Deoxy-D-gluconate <=> NADH + H+ + 3-Dehydro-2-deoxy-D-gluconate (rxn02842; conditional)
  requires: 2-deoxy-D-gluconate 3-dehydrogenase (EC 1.1.1.125)
Malonyl-CoA + 3,4-Dichloroaniline <=> CoA + N-(3,4-Dichlorophenyl)-malonamate (rxn02843; conditional)
H2O + 4-Acetamidobutanoyl-CoA <=> Acetate + 4-Aminobutanoyl-CoA (rxn02847; conditional)
L-Glutaminyl-peptide <=> NH3 + 5-Oxoprolyl-peptide (rxn02849; conditional)
O-Acetyl-L-serine + 3,4-Dihydroxypyridine <=> Acetate + H+ + 3-(3,4-Dihydroxypyridin-1-yl)-L-alanine (rxn02862; conditional)
NADP + 3alpha-Hydroxyglycyrrhetinate <=> NADPH + H+ + 3-Oxoglycyrrhetinate (rxn02868; conditional)
  requires: 3alpha-hydroxyglycyrrhetinate dehydrogenase (EC 1.1.1.230)
(3Z)-Dodecenoyl-CoA <=> (2E)-Dodecenoyl-CoA (rxn02869; conditional)
  requires: dodecenoyl-CoA isomerase (EC 5.3.3.8)
NADP + Ethyl (R)-3-hydroxyhexanoate <=> NADPH + H+ + Ethyl butyrylacetate (rxn02872; conditional)
  requires: (R)-3-hydroxyacid-ester dehydrogenase (EC 1.1.1.279)
NADP + Ethyl (S)-3-hydroxyhexanoate <=> NADPH + H+ + Ethyl butyrylacetate (rxn02873; conditional)
  requires: (S)-3-hydroxyacid-ester dehydrogenase (EC 1.1.1.280)
UDP-glucose + Hydroxyanthraquinone <=> UDP + H+ + Glucosyloxyanthraquinone (rxn02874; conditional)
H2O + N-Acetylmuramoyl-Ala <=> L-Alanine + N-Acetyl-D-muramoate (rxn02875; conditional)
H2O + Bz-Arg-p-nitroanilide <=> H+ + p-Nitroaniline + N-Benzoyl-D-arginine (rxn02876; conditional)
H2O + Phorbol-12,13-dibutyrate <=> H+ + Butyrate + Phorbol 13-butanoate (rxn02879; conditional)
UDP-glucose + 13-Hydroxydocosanoate <=> UDP + H+ + 13-beta-D-Glucosyloxydocosanoate (rxn02880; conditional)
H+ + 5-Carboxy-2-oxohept-3-enedioate <=> CO2 + 2-Oxohept-3-enedioate (rxn02884; conditional)
H+ + 3-Hydroxy-L-glutamate <=> CO2 + GABOB (rxn02886; conditional)
2 H2O + 4-Chlorobenzyl cyanide <=> NH3 + 4-Chlorophenylacetate (rxn02891; conditional)
  requires: arylacetonitrilase (EC 3.5.5.5)
H2O + 4-Methylumbelliferyl acetate <=> Acetate + H+ + Hymecromone (rxn02892; conditional)
Tetrahydroxypteridine <=> Xanthine-8-carboxylate (rxn02902; conditional)
NADP + 21-Hydroxypregnenolone <=> NADPH + H+ + DOC (rxn02906; gapfilling)
16alpha-Hydroxyprogesterone <=> H2O + 16-Dehydroprogesterone (rxn02908; conditional)
H2O + 2-Carboxy-D-arabinitol 1-phosphate <=> Phosphate + 2-Carboxy-D-arabinitol (rxn02909; conditional)
S-Adenosyl-L-methionine + Isobutyraldehyde oxime <=> S-Adenosyl-homocysteine + H+ + 2-Methylpropanal O-methyloxime (rxn02910; conditional)
NAD + (S)-3-(Imidazol-5-yl)lactate <=> NADH + 2 H+ + Imidazole pyruvate (rxn02923; conditional)
  requires: 3-(imidazol-5-yl)lactate dehydrogenase (EC 1.1.1.111)
NADP + (S)-3-(Imidazol-5-yl)lactate <=> NADPH + 2 H+ + Imidazole pyruvate (rxn02924; conditional)
  requires: 3-(imidazol-5-yl)lactate dehydrogenase (EC 1.1.1.111)
H2O + Dioctyl phthalate <=> H+ + 2-Ethyl-1-hexanol + 2-Ethylhexyl phthalate (rxn02932; conditional)
H+ + 3-Phospho-D-erythronate <=> H2O + Phosphoenol-4-deoxy-3-tetrulosonate (rxn02936; conditional)
NAD + Propane-1,2-diol 1-phosphate <=> NADH + H+ + Acetol phosphate (rxn02958; conditional)
  requires: propanediol-phosphate dehydrogenase (EC 1.1.1.7)
CO2 + Ciliatine <=> H+ + Phosphonoalanine (rxn02960; gapfilling)
NADP + 7alpha-Hydroxycholesterol <=> NADPH + H+ + 7alpha-Hydroxycholest-4-en-3-one (rxn02973; conditional)
  requires: cholest-5-ene-3beta,7alpha-diol 3beta-dehydrogenase (EC 1.1.1.181)
H2O + Methyl-2-alpha-L-fucopyranosyl-beta-D-galactoside <=> L-Fucose + Methyl beta-D-galactoside (rxn02977; conditional)
N-Hydroxy-4-acetylaminobiphenyl <=> N-Acetoxy-4-aminobiphenyl (rxn02978; conditional)
H2O + NADP + Methyl yellow <=> NADPH + H+ + 4-(Dimethylamino)phenylazoxybenzene (rxn02995; conditional)
NAD + trans-4-Hydroxycyclohexanecarboxylate <=> NADH + H+ + 4-Oxocyclohexanecarboxylate (rxn02999; conditional)
  requires: 4-hydroxycyclohexanecarboxylate dehydrogenase (EC 1.1.1.226)
H2O + S-Methyl-3-phospho-1-thio-D-glycerate <=> Phosphate + S-Methyl-1-thio-D-glycerate (rxn03002; conditional)
NAD + Androstan-3alpha,17beta-diol <=> NADH + H+ + Androstanolone (rxn03008; conditional)
  requires: 3alpha(or 20beta)-hydroxysteroid dehydrogenase (EC 1.1.1.53)
NAD + Thiomorpholine 3-carboxylate <=> NADH + 2 H+ + 3,4-Dehydrothiomorpholine-3-carboxylate (rxn03014; conditional)
NADP + Thiomorpholine 3-carboxylate <=> NADPH + 2 H+ + 3,4-Dehydrothiomorpholine-3-carboxylate (rxn03015; conditional)
NADP + 5alpha-Androstan-3beta,17beta-diol <=> NADPH + H+ + Androstanolone (rxn03017; conditional)
  requires: 3beta(or 20alpha)-hydroxysteroid dehydrogenase (EC 1.1.1.210)
3,5-Dichloro-2,5-dihydro-2-oxofuran-5-acetate <=> H+ + 2,4-Dichloro-cis,cis-muconate (rxn03018; conditional)
PPi + 2,4-Dioxotetrahydropyrimidine D-ribonucleotide <=> PRPP + 2,4-Dioxotetrahydropyrimidine (rxn03019; conditional)
p-Nitrophenyl-3-ketovalidamine <=> p-Nitroaniline + 5D-(5/6)-5-C-(Hydroxymethyl)-2,6-dihydroxy-2-cyclohexen-1-one (rxn03032; conditional)
NADP + Benzyl (2R,3S)-2-methyl-3-hydroxybutanoate <=> NADPH + H+ + Benzyl 2-methyl-3-oxobutanoate (rxn03033; conditional)
  requires: benzyl-2-methyl-hydroxybutyrate dehydrogenase (EC 1.1.1.217)
H2O + Glycoprotein N-acetyl-D-glucosaminyl-phospho-D-mannose <=> H+ + N-Acetyl-D-glucosamine + Glycoprotein phospho-D-mannose (rxn03036; conditional)
NADP + Diethyl (2R,3R)-2-methyl-3-hydroxysuccinate <=> NADPH + H+ + Diethyl oxalpropionate (rxn03045; conditional)
  requires: diethyl 2-methyl-3-oxosuccinate reductase (EC 1.1.1.229)
ATP + Guanidinoethyl methyl phosphate <=> ADP + H+ + N'-Phosphoguanidinoethyl methyl phosphate (rxn03046; conditional)
S-Adenosyl-L-methionine + 3,3',4',5,7,8-Hexahydroxyflavone <=> S-Adenosyl-homocysteine + 2 H+ + 3,3',4',5,7-Pentahydroxy-8-methoxyflavone (rxn03049; conditional)
4-Carboxy-4-hydroxy-2-oxoadipate <=> H2O + 4-Carboxy-2-hydroxy-cis,cis-muconate (rxn03050; conditional)
NAD + (+/-)-6-Hydroxy-3-oxo-alpha-ionol <=> NADH + H+ + (+/-)-6-Hydroxy-3-oxo-alpha-ionone (rxn03053; gapfilling)
Parapyruvate <=> H2O + 4-Carboxy-2-oxo-4-pentanoate (rxn03054; gapfilling)
S-Adenosyl-L-methionine + N-Benzoyl-4-hydroxyanthranilate <=> S-Adenosyl-homocysteine + H+ + N-Benzoyl-4-O-methoxyanthranilate (rxn03058; conditional)
S-Adenosyl-L-methionine + Nalpha,Nalpha-Dimethyl-L-histidine <=> S-Adenosyl-homocysteine + H+ + Hercynine (rxn03065; conditional)
  requires: dimethylhistidine N-methyltransferase (EC 2.1.1.44)
H2O + NADP + 4-Carboxy-2-hydroxymuconate semialdehyde <=> NADPH + 2 H+ + 4-Carboxy-2-hydroxy-cis,cis-muconate (rxn03078; conditional)
  requires: 2-hydroxy-4-carboxymuconate semialdehyde hemiacetal dehydrogenase (EC 1.1.1.312)
H2O + Glycodeoxycholate <=> Glycine + Deoxycholate (rxn03094; conditional)
H2O + Taurodeoxycholate <=> Taurine + Deoxycholate (rxn03095; conditional)
H2O + 4-Carboxy-2-hydroxymuconate semialdehyde <=> Formate + H+ + 4-Carboxy-2-oxo-4-pentanoate (rxn03096; gapfilling)
H2O + 5-(4-Acetoxybut-1-ynyl)-2,2'-bithiophene <=> Acetate + H+ + 5-(4-Hydroxybut-1-ynyl)-2,2'-bithiophene (rxn03098; conditional)
NADH + O2 + H+ + 4,4-Dimethyl-5alpha-cholest-7-en-3beta-ol <=> H2O + NAD + 4beta-Hydroxymethyl-4alpha-methyl-5alpha-cholest-7-en-3beta-ol (rxn03104; conditional)
S-Adenosyl-L-methionine + 3',4',5,6-Tetrahydroxy-3,7-dimethoxyflavone <=> S-Adenosyl-homocysteine + 3',4',5-Trihydroxy-3,6,7-trimethoxyflavone (rxn03105; conditional)
H2O + 3-D-Glucuronosyl-N2,6-disulfo-beta-D-glucosamine <=> Glucuronate + N2,6-Disulfo-D-glucosamine (rxn03110; conditional)
H2O + 5-(3,4-Diacetoxybut-1-ynyl)-2,2'-bithiophene <=> Acetate + H+ + 5-(3-Hydroxy-4-acetoxybut-1-ynyl)-2,2'-bithiophene (rxn03119; conditional)
H2O + D-Galactosyl-3-(N-acetyl-beta-D-galactosaminyl)-L-serine <=> L-Serine + D-Galactosyl-3-N-acetyl-beta-D-galactosamine (rxn03121; conditional)
CMP-N-acetylneuraminate + N-Acetyllactosamine <=> CMP + H+ + alpha-N-Acetylneuraminyl-2,6-beta-D-galactosyl-1,4-N-acetyl-beta-D- glucosamine (rxn03124; conditional)
(E)-2-(2-Furyl)-3-(5-nitro-2-furyl)acrylamide <=> (Z)-2-(2-Furyl)-3-(5-nitro-2-furyl)acrylamide (rxn03125; conditional)
  requires: furylfuramide isomerase (EC 5.2.1.6)
NADP + Alprostadil <=> NADPH + H+ + (13E)-11alpha-Hydroxy-9,15-dioxoprost-13-enoate (rxn03131; conditional)
  requires: 15-hydroxyprostaglandin dehydrogenase (NADP+) (EC 1.1.1.197)
PGA1 <=> Prostaglandin C1 (rxn03138; conditional)
UDP-glucose + Nuatigenin <=> UDP + H+ + (20S,22S,25S)-22,25-Epoxyfurost-5-ene-3beta,26-diol 3-O-beta-D-glucoside (rxn03143; conditional)
O2 + 5-Amino-4-chloro-2-(2,3-dihydroxyphenyl)-3(2H)-pyridazinone <=> 2 H+ + 5-Amino-4-chloro-2-(2-hydroxymuconoyl)-3(2H)-pyridazinone (rxn03157; conditional)
  requires: chloridazon-catechol dioxygenase (EC 1.13.11.36)
H2O + Methyl (2E,6E)-(10R,11S)-10,11-epoxy-3,7,11-trimethyltrideca-2,6-dienoate <=> H+ + Methanol + (2E,6E)-10,11-Epoxy-3,7,11-trimethyltridecadienoic acid (rxn03160; conditional)
  requires: juvenile-hormone esterase (EC 3.1.1.59)
H2O + Hepoxilin A3 <=> Trioxilin A3 (rxn03161; conditional)
  requires: hepoxilin-epoxide hydrolase (EC 3.3.2.7)
NADP + (+/-)-Dihydrobunolol <=> NADPH + H+ + (+/-)-Bunolol (rxn03169; conditional)
  requires: dihydrobunolol dehydrogenase (EC 1.1.1.160)
4alpha-Methylcholesta-8-en-3beta-ol <=> Methostenol (rxn03192; conditional)
NADPH + H+ + 4-Androsten-16alpha-ol-3,17-dione <=> NADP + 16alpha-Hydroxydehydroepiandrosterone (rxn03199; gapfilling)
S-Adenosyl-L-methionine + (R,S)-Tetrahydrobenzylisoquinoline <=> S-Adenosyl-homocysteine + H+ + N-Methyl-(R,S)-tetrahydrobenzylisoquinoline (rxn03226; conditional)
S-Adenosyl-L-methionine + Norlaudanosoline <=> S-Adenosyl-homocysteine + H+ + 6-O-Methylnorlaudanosoline (rxn03228; conditional)
S-Adenosyl-L-methionine + (S)-Tetrahydroprotoberberine <=> S-Adenosyl-homocysteine + H+ + cis-N-Methyl-(S)-7,8,13,14-tetrahydroprotoberberine (rxn03229; conditional)
1-Alkyl-2-arachidonyl-sn-glycero-3-phosphocholine + 1-Radyl-2-lyso-sn-glycero-3-phosphoethanolamine <=> 1-Alkyl-sn-glycero-3-phosphocholine + 1-Alkyl-2-arachidonyl-sn-glycero-3-phosphoethanolamine (rxn03230; conditional)
NAD + 4-Androsten-11beta-ol-3,17-dione <=> NADH + H+ + Adrenosterone (rxn03255; gapfilling)
NADP + GDP-L-rhamnose <=> NADPH + H+ + GDP-4-oxo-L-rhamnose (rxn03269; gapfilling)
4-Carboxy-4-hydroxy-2-oxoadipate <=> H2O + 4-Carboxy-2-oxo-3-hexenedioate (rxn03272; conditional)
NADPH + O2 + H+ + 5-Cholestene <=> H2O + NADP + 5,6beta-Epoxy-5beta-cholestane (rxn03277; conditional)
NAD + 5beta-Cholestane-3alpha,7alpha,26-triol <=> NADH + H+ + 3alpha,7alpha-Dihydroxy-5beta-cholestan-26-al (rxn03282; conditional)
  requires: alcohol dehydrogenase (EC 1.1.1.1)
Glycine + Chenodeoxyglycocholoyl-CoA <=> CoA + 2 H+ + Chenodeoxyglycocholate (rxn03298; gapfilling)
NAD + Tetrahydrocorticosterone <=> NADH + H+ + 5beta-Pregnane-3alpha,21-diol-11,20-dione (rxn03309; gapfilling)